# MDC1-p53BP1-SMC1 complex

Organism: Homo sapiens

## Subunits
Mediator of DNA damage checkpoint protein 1 (MDC1, UniProt Q14676). Required for checkpoint mediated cell cycle arrest in response to DNA damage within both the S phase and G2/M phases of the cell cycle. May serve as a scaffold for the recruitment of DNA repair and signal transduction proteins to discrete foci of DNA damage marked by 'Ser-139' phosphorylation of histone H2AFX. Also required for downstream events subsequent to the recruitment of these proteins. These include phosphorylation and activation of the ATM, CHEK1 and CHEK2 kinases, and stabilization of TP53 and apoptosis. ATM and CHEK2 may also be activated independently by a parallel pathway mediated by TP53BP1.
Structural maintenance of chromosomes protein 1A (SMC1A, UniProt Q14683). Involved in chromosome cohesion during cell cycle and in DNA repair. Central component of cohesin complex. The cohesin complex is required for the cohesion of sister chromatids after DNA replication. The cohesin complex apparently forms a large proteinaceous ring within which sister chromatids can be trapped. At anaphase, the complex is cleaved and dissociates from chromatin, allowing sister chromatids to segregate. The cohesin complex may also play a role in spindle pole assembly during mitosis. Involved in DNA repair via its interaction with BRCA1 and its related phosphorylation by ATM, or via its phosphorylation by ATR. Works as a downstream effector both in the ATM/NBS1 branch and in the ATR/MSH2 branch of S-phase checkpoint.
Tumor suppressor p53-binding protein 1 (TP53BP1, UniProt Q12888). Plays a key role in the response to DNA damage. May have a role in checkpoint signaling during mitosis. Enhances TP53-mediated transcriptional activation.